Curated chemical-gene interactions, Comparative Toxicogenomics Database
Organism: Sus scrofa

Interactions in context:
- bisphenol AF inhibits the reaction [[FSHB protein co-treated with the compound] results in increased chemical synthesis of and results in increased secretion of Estradiol] (PMID 34019995)
- bisphenol S inhibits the reaction [[FSHB protein co-treated with the compound] results in increased chemical synthesis of and results in increased secretion of Estradiol] (PMID 34019995)
- [FSHB protein co-treated with the compound] results in increased chemical synthesis of and results in increased secretion of Estradiol (PMID 34019995)
- [2,4,5,2',4',5'-hexachlorobiphenyl co-treated with the compound] results in increased activity of HSD17B1 protein (PMID 16151981)
- 9-deoxy-delta-9-prostaglandin D2 inhibits the reaction [[LHB protein co-treated with INS protein] results in increased abundance of the compound] (PMID 11889176)
- [LHB protein co-treated with INS protein] results in increased abundance of the compound (PMID 11889176)
- Troglitazone inhibits the reaction [[LHB protein co-treated with INS protein] results in increased abundance of the compound] (PMID 11889176)

Effects on cell and tissue processes:
- the compound results in increased positive regulation of estradiol secretion, in Granulosa Cells (PMID 34019995)
- bisphenol AF inhibits the reaction [the compound results in increased positive regulation of estradiol secretion], in Granulosa Cells (PMID 34019995)
- bisphenol S inhibits the reaction [the compound results in increased positive regulation of estradiol secretion], in Granulosa Cells (PMID 34019995)
- the compound results in increased positive regulation of estrogen biosynthetic process, in Granulosa Cells (PMID 34019995)
- bisphenol AF inhibits the reaction [the compound results in increased positive regulation of estrogen biosynthetic process], in Granulosa Cells (PMID 34019995)
- bisphenol S inhibits the reaction [the compound results in increased positive regulation of estrogen biosynthetic process], in Granulosa Cells (PMID 34019995)

Compound: Androstenedione (MeSH D000735)
